Nimodipine
Papio, Comparative Toxicogenomics Database, MeSH D009553

Effects on cell and tissue processes:
- Nimodipine results in increased vasodilation, in Blood Vessels (PMID 2924880)
